CHGB: pathway-derived functional interactions
Reactome functional interaction network. Organism: Homo sapiens.

CHGB acts on and is acted on by [activation, catalysis, same complex, shared input] FAM20C.
CHGB is acted on by [activation] FAM20A.